Reaction: NADH (MNXM10) + all-trans-retinal (MNXM1364167) + H(+) (MNXM1) = all-trans-retinol (MNXM1363773) + NAD(+) (MNXM8)
Mass and charge balanced.
Compounds:
- NADH (MNXM10; chebi:57945), C21H27N7O14P2, charge -2, SMILES NC(=O)C1=CN([C@@H]2O[C@H](COP(=O)([O-])OP(=O)([O-])OC[C@H]3O[C@@H](N4C=NC5=C4N=CN=C5N)[C@H](O)[C@@H]3O)[C@@H](O)[C@H]2O)C=CC1
- all-trans-retinal (MNXM1364167; chebi:17898), C20H28O, charge 0, SMILES CC1=C(/C=C/C(C)=C/C=C/C(C)=C/C=O)C(C)(C)CCC1
- H(+) (MNXM1; mnx:PROTON), H, charge 1, SMILES [H+]
- all-trans-retinol (MNXM1363773; chebi:17336), C20H30O, charge 0, SMILES CC1=C(/C=C/C(C)=C/C=C/C(C)=C/CO)C(C)(C)CCC1
- NAD(+) (MNXM8; chebi:57540), C21H26N7O14P2, charge -1, SMILES NC(=O)C1=CC=C[N+]([C@@H]2O[C@H](COP(=O)([O-])OP(=O)([O-])OC[C@H]3O[C@@H](N4C=NC5=C4N=CN=C5N)[C@H](O)[C@@H]3O)[C@@H](O)[C@H]2O)=C1

The same reaction in each source database:
- BiGG: H+ + Nicotinamide adenine dinucleotide - reduced + All-trans-Retinal = Nicotinamide adenine dinucleotide + All-trans-Retinol
- BiGG: Nicotinamide adenine dinucleotide + All-trans-Retinol = H+ + Nicotinamide adenine dinucleotide - reduced + All-trans-Retinal
- KEGG: Retinol + NAD+ <=> Retinal + NADH + H+
- MetaCyc: all-trans-retinol + NAD+ <=> all-trans-retinal + NADH + H+
- Rhea: all-trans-retinol + NAD(+) = all-trans-retinal + NADH + H(+)
- ModelSEED: NAD + Retinol = NADH + H+ + Retinal
- VMH: Nicotinamide adenine dinucleotide + retinol => h + Nicotinamide adenine dinucleotide - reduced + retinal

Names: Alcohol Dehydrogenase; Retinol dehydrogenase (all-trans); Retinol:NAD oxidoreductase; retinol:NAD+ oxidoreductase; all-trans-retinol dehydrogenase (NAD); all-trans retinol dehydrogenase; retinal reductase; MDR; R02124; Retinol dehydrogenase; Retinol:NAD+ oxidoreductase; microsomal retinol dehydrogenase; retinene reductase; retinol (vitamin A1) dehydrogenase; RETINOL-DEHYDROGENASE-RXN.r; rxn1041_p; alcohol dehydrogenase; all-trans-retinol dehydrogenase (NAD(+))
EC numbers: 1.1.1.1 (alcohol dehydrogenase); 1.1.1.105 (all-trans-retinol dehydrogenase (NAD(+)))
Source identifiers: BiGG HMR_6633, BiGG RDH1, BiGG TRETINOLOR1, KEGG R02124, MetaCyc RETINOL-DEHYDROGENASE-RXN, Rhea 21284, ModelSEED rxn01530, ModelSEED rxn20774, ModelSEED rxn32074, VMH HMR_6633, VMH RDH1
MetaNetX MNXR189842
